# Lecithin (NF)
KEGG drug D04682

Efficacy
Pharmaceutic aid (emulsifying)

Classification
Risk category of Japanese OTC drugs > Third-class OTC drugs > Inorganic and organic chemicals > Yolk lecithin
Risk category of Japanese OTC drugs > Third-class OTC drugs > Inorganic and organic chemicals > Lecithin
Rx-to-OTC switch list in the USA [br08315.html]

Cross-references
CAS: 8002-43-5
PubChem: 47206518
» Japanese version   » Back
